IMPA1 (Homo sapiens): relations recorded in HumanCyc
These relations were computed from reaction records, so a cited paper may support only one of the underlying steps.

IMPA1 catalyses a step that follows the step catalysed by INPP4A [PMID 7608176, 8132601, 9295334, 17068342]; INPP4B [PMID 1377913, 2906139, 7608176, 9295334, 9322233, 17068342].
IMPA1 catalyses a step that precedes the step catalysed by CDIPT [PMID 1377913, 2425833, 2906139, 8110188, 9322233, 9407135 and 1 more]; MIOX [PMID 1377913, 2906139, 9322233, 15504367, 17068342, 18364358].
IMPA1 controls consumption of 1D-myo-inositol 1-phosphate(2-) [PMID 1377913, 2906139, 9322233]; 1D-myo-inositol 5-phosphate [PMID 17068342]; 1D-myo-inositol 6-phosphate(2-) [PMID 17068342]; myo-inositol monophosphate [PMID 17068342].
IMPA1 is affected by hydrogenphosphate [PMID 1377913]; lithium(1+) [PMID 1377913].